MED10
Organism: Homo sapiens

Complexes listed under this subunit:
1. Med9/10: MED7, MED21, MED10 [Compleat; PMID 11555651]